Two-way communication connecting intestinal microflora with the brain
Metabolic Endotoxemia: From the Gut to Neurodegeneration. Mateusz Chmielarz, et al. Int J Mol Sci. 2024 Jul;25(13). PMC11241432, F1

Schematic diagram of two-way communication connecting intestinal microflora with the brain. The transmission between the dysbiotic gut and the central nervous system occurs through several pathways: (1) the neuroanatomical pathways (vagus nerve, VN), where vagal afferent fibers originate from terminals in the intestinal wall, but do not have direct access to the intestinal microflora. The vagal fibers cannot penetrate the intestinal epithelium unless the intestinal epithelium’s integrity is destroyed, which creates the possibility of microorganism invasion. When the intestinal epithelial barrier is disrupted, the gut bacteria and their metabolites can make direct contact with the VN. (2) The intestine contains numerous bacteria that produce endotoxins or can convert dietary components into several metabolites, such as SCFAs. These metabolites regulate homeostasis, maintain BBB integrity, and influence brain function. Microbial dysbiosis leads to a proinflammatory milieu and systemic endotoxemia, contributing to the development of neurodegenerative diseases and metabolic disorders. The enteric vascular barrier (GVB) prevents bacteria from entering the bloodstream. After the destruction of the GVB, the bacteria and their toxic metabolites enter the bloodstream, causing oxidative/nitrative stress and inflammatory reactions. (3) Proinflammatory factors involved in local intestinal inflammation may reach the brain to induce mitochondrial dysfunction in microglia. (4) TLR receptors recognize ligands from commensal or pathogenic bacteria to maintain tolerance or trigger immune response, respectively. TLR4 involvement induces several intracellular signaling cascades, producing cytokines and chemokines essential for maintaining gut homeostasis and infection control. CD4+ T cells produce proinflammatory cytokines (such as interleukin-10 (IL-10) and interleukin-17 (IL-17)), which may enter the peripheral circulation driving systemic inflammation. Interleukin-22 (IL-22) is a cytokine with many protective qualities, but requires constant regulation to prevent overproduction in inflammatory settings. IL-22 is considered protective at barrier sites exposed to external stimuli in an acute setting. However, chronic inflammation can result in the dysregulation of IL-22 signaling, promoting overt tissue damage

Text mining of the figure suggests these Homo sapiens genes: IL17A, CD4, TH, IL22, IL10, TLR1, TLR2, TLR3, TLR4, TLR5, TLR6, TLR7, TLR8, TLR9, TLR10, IRF6, ADM, YME1L1
